Organism: Pseudomonas aeruginosa PAO1
Location: Outer Membrane
General function: secretion, protein secretion by the type II secretion system, protein secretion
Specific function: protein transporter activity

Protein: secretion protein XqhA (xqhA, PA1868)